Organism: Brachyspira hyodysenteriae (strain ATCC 49526 / WA1)

Sub-pathway: L-seryl-tRNA(Sec) from L-serine and tRNA(Sec)
Step 1 of 1: Serine--tRNA ligase, gene serS (BHWA1_01617), UniProt C0R1U9, EC 6.1.1.11
  tRNA(Ser) + L-serine + ATP = L-seryl-tRNA(Ser) + AMP + diphosphate + H(+) [RHEA:12292]
  tRNA(Sec) + L-serine + ATP = L-seryl-tRNA(Sec) + AMP + diphosphate + H(+) [RHEA:42580]
  Location: Cytoplasm
  Evidence for the pathway: by sequence model

Pathway: selenocysteinyl-tRNA(Sec) biosynthesis (aminoacyl-trna biosynthesis) in Brachyspira hyodysenteriae (strain ATCC 49526 / WA1).
